KRT6A: innate immunity interactions
Curated in InnateDB. Organism: Homo sapiens.

KRT6A interacts with CCDC85B (physical association). pull down, T cell, embryonic kidney cell line, PMID 16189514; affinity chromatography technology, PMID 16189514
TRIM23 interacts with KRT6A (physical association). two hybrid, PMID 25416956